Reaction: 3-hydroxy-2,6-dimethyl-5-methylene-heptanoyl-CoA hydro-lyase
KEGG reaction R06411

Equation:
cis-2-Methyl-5-isopropylhexa-2,5-dienoyl-CoA + H2O <=> 3-Hydroxy-2,6-dimethyl-5-methylene-heptanoyl-CoA

Compounds:
H2O (C00001, H2O)
cis-2-Methyl-5-isopropylhexa-2,5-dienoyl-CoA (C11946, C31H50N7O17P3S)
3-Hydroxy-2,6-dimethyl-5-methylene-heptanoyl-CoA (C11947, C31H52N7O18P3S)

Substrate-product pairs:
cis-2-Methyl-5-isopropylhexa-2,5-dienoyl-CoA / 3-Hydroxy-2,6-dimethyl-5-methylene-heptanoyl-CoA (RC01217)

Pathways:
Pinene, camphor and geraniol degradation (map00907)

Enzymes:
enoyl-CoA hydratase (EC 4.2.1.17)

Orthologs:
enoyl-CoA hydratase (paaF, echA, K01692): Arabidopsis ECHIA; E. coli paaF
3-hydroxyacyl-CoA dehydrogenase / enoyl-CoA hydratase / 3-hydroxybutyryl-CoA epimerase (fadJ, K01782): E. coli fadJ
3-hydroxyacyl-CoA dehydrogenase / enoyl-CoA hydratase / 3-hydroxybutyryl-CoA epimerase / enoyl-CoA isomerase (fadB, K01825): E. coli fadB

Comment:
unclear reaction
